myo-Inositol 1,2,3,4,6-pentakisphosphate (cpd14714) in ModelSEED biochemistry

formula C6H7O21P5, charge -10, mass 575.0; SMILES O=P([O-])([O-])O[C@H]1[C@@H](OP(=O)([O-])[O-])[C@H](OP(=O)([O-])[O-])[C@@H](O)[C@H](OP(=O)([O-])[O-])[C@H]1OP(=O)([O-])[O-]; InChIKey CTPQAXVNYGZUAJ-QWBQGLJISA-D

Synonyms: 1D-myo-inositol (1,2,3,4,6)-pentakisphosphate; 1L-myo-Inositol 1,2,3,4,6-pentakisphosphate; 1L-myo-inositol 1,2,3,4,6-pentakis(phosphate); 1L-myo-inositol 1,2,3,4,6-pentakisphosphate; D-myo-inositol (1,2,3,4,6)-pentakisphosphate; Ins(1,2,3,4,6)P5; inositol (1,2,3,4,6)-pentakisphosphate

KEGG C15990; MetaCyc CPD-6661; ChEBI 57257

Formed in:
- H2O + Phytate <=> Phosphate + myo-Inositol 1,2,3,4,6-pentakisphosphate (rxn07414, EC 3.1.3.62, 3.1.3.72)
- ATP + Inositol 1,3,4,6-tetrakisphosphate <=> ADP + H+ + myo-Inositol 1,2,3,4,6-pentakisphosphate (rxn24254, EC 2.7.1.-)
Consumed in:
- ATP + myo-Inositol 1,2,3,4,6-pentakisphosphate => ADP + H+ + Phytate (rxn24255, EC 2.7.1.140)